Left side:
- hancockiamide A [hancockiamide A (1+)]: CHEBI:231788; formula C29H33N2O4, charge 1; SMILES COc1cc(C[C@H]2C[NH2+][C@@H](Cc3ccccc3)CN2C(=O)/C=C/c2ccccc2)cc(OC)c1O
- reduced [NADPH--hemoprotein reductase]: GENERIC:11964; reactive part FMNH2 (CHEBI:57618)
- O2 [dioxygen]: CHEBI:15379; formula O2, charge 0; SMILES O=O
Right side:
- hancockiamide G [hancockiamide G (1+)]: CHEBI:231789; formula C29H31N2O4, charge 1; SMILES COc1cc(C[C@H]2C[NH2+][C@@H](Cc3ccccc3)CN2C(=O)/C=C/c2ccccc2)cc2c1OCO2
- oxidized [NADPH--hemoprotein reductase]: GENERIC:11965; reactive part FMN (CHEBI:58210)
- H(+) [hydron]: CHEBI:15378; formula H, charge 1; SMILES [H+]
- 2 x H2O [water]: CHEBI:15377; formula H2O, charge 0; SMILES O
Reaction SMILES (left to right): COC1=CC(C[C@H]2C[NH2+][C@@H](CC3=CC=CC=C3)CN2C(=O)/C=C/C2=CC=CC=C2)=CC(OC)=C1O.CC1=C(C)C=C2C(=C1)NC1=C(NC(=O)NC1=O)N2C[C@H](O)[C@H](O)[C@H](O)COP(=O)([O-])[O-].O=O>>COC1=C2\OCO\C2=C/C(C[C@H]2C[NH2+][C@@H](CC3=CC=CC=C3)CN2C(=O)/C=C/C2=CC=CC=C2)=C\1.CC1=C(C)C=C2C(=C1)/N=C1/C(=O)[N-]C(=O)N=C1N2C[C@H](O)[C@H](O)[C@H](O)COP(=O)([O-])[O-].[H]O[H].[H]O[H].[H+]
Status: approved, chemically balanced.

Enzymes curated in Swiss-Prot (1 proteins, 1 organisms):
- Aspergillus hancockii: Cytochrome P450 monooxygenase hkm5 (P0DUL3; physiological direction left-to-right; experimental; PMID:33242032)

Literature: PMID:33242032

These participants make up RHEA:81087: hancockiamide A + reduced [NADPH--hemoprotein reductase] + O2 = hancockiamide G + oxidized [NADPH--hemoprotein reductase] + 2 H2O + H(+)
